Possible Homo sapiens genes, matched automatically to the figure's text: CCL2, SSB, H2AX

Caption: Tumor-induced DSB formation in vivo. (A) Tumors could promote DSB formation in normal tissues in two ways. First, through persistent ROS release which directly target DNA of surrounding tissues. Second, tumor cells generate an immune response leading to cytokine production, including CCL2, by tumor-infiltrated immune cells. CCL2 then targets both surrounding and distant normal tissues and recruits and/or activates macrophages which, in turn, induce the production of ROS in those tissues. However whether the activated macrophages present in the distant tissues were resident and activated in situ or whether they were activated elsewhere, such as in the tumor, and migrate to the distant tissues is still to be determined. (B) ROS affect normal adjacent and distant tissues through the induction of abasic sites, base lesions (red spots) and/or single strand breaks (SSBs) resulting in the formation of OCDLs. While isolated damages are generally repaired efficiently, OCDLs are more difficult to repair, and DSBs in both replicating and non-replicating cells can be formed indirectly by the base excision repair (BER) pathway when a BER-induced SSB happens to be generated opposite a pre-existing SSB, or two nearby clustered lesions on complementary DNA strands can produce a DSB. In highly proliferating tissues, the replication machinery significantly increases the risk of DSB induction as accumulating oxidative lesions can result in DSBs formation due to the collision of replication forks with a damaged DNA template.
Paper: Para-inflammation mediates systemic DNA damage in response to tumor growth. Olga A Martin, et al. Commun Integr Biol. 2011 Jan-Feb;4(1):78-81. PMC3073278, Figure 1
Pathway figure: Tumor-induced DSB formation in vivo
